Ligand: CIB1
Organism: Homo sapiens
Protein name: Calcium and integrin-binding protein 1

Receptors in cell-cell communication lists:
1. ITGA2B (Integrin alpha-IIb): listed by NicheNet v2
2. ITGB3 (Integrin beta-3): listed by NicheNet v2